Transport, Outer Membrane Porin in Escherichia coli W (part 1 of 2)
Subsystem of iEC1364_W, a genome-scale metabolic model of Escherichia coli W. It holds 281 reactions and 9 genes.
The model file names no subsystems; reactions are grouped by the subsystem or pathway that their identifiers have in BiGG, VMH, KEGG or MetaCyc, so a group may be only a fragment of its pathway.

reaction | equation | compartment | EC | gene rule | PMID
(R)-Propane-1,2-diol transport via diffusion (extracellular to periplasm) | (R)-Propane-1,2-diol [extracellular space] <=> (R)-Propane-1,2-diol [periplasm] | several | - | phoE [ECW_m0355] or ompF [ECW_m1039] or ompN [ECW_m1509] or ompC [ECW_m2416] | -
(S)-Propane-1,2-diol transport via diffusion (extracellular to periplasm) | (S)-Propane-1,2-diol [extracellular space] <=> (S)-Propane-1,2-diol [periplasm] | several | - | phoE [ECW_m0355] or ompF [ECW_m1039] or ompN [ECW_m1509] or ompC [ECW_m2416] | -
23cAMP transport via diffusion (extracellular to periplasm) | 2',3'-Cyclic AMP [extracellular space] <=> 2',3'-Cyclic AMP [periplasm] | several | - | phoE [ECW_m0355] or ompF [ECW_m1039] or ompN [ECW_m1509] or ompC [ECW_m2416] | -
23cCMP transport via diffusion (extracellular to periplasm) | 2',3'-Cyclic CMP [extracellular space] <=> 2',3'-Cyclic CMP [periplasm] | several | - | phoE [ECW_m0355] or ompF [ECW_m1039] or ompN [ECW_m1509] or ompC [ECW_m2416] | -
23cGMP transport via diffusion (extracellular to periplasm) | 2',3'-Cyclic GMP [extracellular space] <=> 2',3'-Cyclic GMP [periplasm] | several | - | phoE [ECW_m0355] or ompF [ECW_m1039] or ompN [ECW_m1509] or ompC [ECW_m2416] | -
23cUMP transport via diffusion (extracellular to periplasm) | 2',3'-Cyclic UMP [extracellular space] <=> 2',3'-Cyclic UMP [periplasm] | several | - | phoE [ECW_m0355] or ompF [ECW_m1039] or ompN [ECW_m1509] or ompC [ECW_m2416] | -
2,3-diaminopropionate transport via diffusion | 2,3-diaminopropionate [extracellular space] <=> 2,3-diaminopropionate [periplasm] | several | - | phoE [ECW_m0355] or ompF [ECW_m1039] or ompN [ECW_m1509] or ompC [ECW_m2416] | -
Meso-2,6-Diaminoheptanedioate transport via diffusion (extracellular to periplasm) | Meso-2,6-Diaminoheptanedioate [extracellular space] <=> Meso-2,6-Diaminoheptanedioate [periplasm] | several | - | phoE [ECW_m0355] or ompF [ECW_m1039] or ompN [ECW_m1509] or ompC [ECW_m2416] | -
LalaDgluMdap (tripeptide) transport via diffusion (extracellular to periplasm) | L-alanine-D-glutamate-meso-2,6-diaminoheptanedioate [extracellular space] <=> L-alanine-D-glutamate-meso-2,6-diaminoheptanedioate [periplasm] | several | - | phoE [ECW_m0355] or ompF [ECW_m1039] or ompN [ECW_m1509] or ompC [ECW_m2416] | -
3UMP transport via diffusion (extracellular to periplasm) | 3 UMP [extracellular space] <=> 3 UMP [periplasm] | several | - | phoE [ECW_m0355] or ompF [ECW_m1039] or ompN [ECW_m1509] or ompC [ECW_m2416] | -
4-hydroxyphenylacetaldehyde transport via diffusion (extracellular to periplasm) | 4-Hydroxyphenylacetaldehyde [extracellular space] <=> 4-Hydroxyphenylacetaldehyde [periplasm] | several | - | phoE [ECW_m0355] or ompF [ECW_m1039] or ompN [ECW_m1509] or ompC [ECW_m2416] | -
N-acetyl-D-glucosamine 1-phosphate transport via diffusion (extracellular to periplasm) | N-Acetyl-D-glucosamine 1-phosphate [extracellular space] <=> N-Acetyl-D-glucosamine 1-phosphate [periplasm] | several | - | phoE [ECW_m0355] or ompF [ECW_m1039] or ompN [ECW_m1509] or ompC [ECW_m2416] | -
LalaDgluMdapDala (pentapeptide) transport via diffusion (extracellular to periplasm) | L-alanine-D-glutamate-meso-2,6-diaminoheptanedioate-D-alanine [extracellular space] <=> L-alanine-D-glutamate-meso-2,6-diaminoheptanedioate-D-alanine [periplasm] | several | - | phoE [ECW_m0355] or ompF [ECW_m1039] or ompN [ECW_m1509] or ompC [ECW_m2416] | -
N-Acetyl-D-glucosamine transport via diffusion (extracellular to periplasm) | N-Acetyl-D-glucosamine [extracellular space] <=> N-Acetyl-D-glucosamine [periplasm] | several | - | phoE [ECW_m0355] or ompF [ECW_m1039] or ompN [ECW_m1509] or ompC [ECW_m2416] | -
5-Dehydro-D-gluconate transport via diffusion (extracellular to periplasm) | 5-Dehydro-D-gluconate [extracellular space] <=> 5-Dehydro-D-gluconate [periplasm] | several | - | phoE [ECW_m0355] or ompF [ECW_m1039] or ompC [ECW_m2416] or ompN [ECW_m1509] | -
5-Methylthio-D-ribose transport via proton diffusion (extracellular to periplasm) | 5-Methylthio-D-ribose [extracellular space] <=> 5-Methylthio-D-ribose [periplasm] | several | - | ompN [ECW_m1509] or ompF [ECW_m1039] or ompC [ECW_m2416] or phoE [ECW_m0355] | -
N-acetyl-D-mannosamine transport via diffusion (extracellular to periplasm) | N-Acetyl-D-mannosamine [extracellular space] <=> N-Acetyl-D-mannosamine [periplasm] | several | - | phoE [ECW_m0355] or ompF [ECW_m1039] or ompN [ECW_m1509] or ompC [ECW_m2416] | -
N-acetylmuramate transport via diffusion (extracellular to periplasm) | N-Acetylmuramate [extracellular space] => N-Acetylmuramate [periplasm] | several | - | phoE [ECW_m0355] or ompF [ECW_m1039] or ompN [ECW_m1509] or ompC [ECW_m2416] | -
4-aminobutyrate transport via diffusion (extracellular to periplasm) | 4-Aminobutanoate [extracellular space] <=> 4-Aminobutanoate [periplasm] | several | - | phoE [ECW_m0355] or ompF [ECW_m1039] or ompN [ECW_m1509] or ompC [ECW_m2416] | -
Dihydroxyphenylacetaldehyde transport via diffusion (extracellular to periplasm) | 3,4-Dihydroxyphenylacetaldehyde [extracellular space] <=> 3,4-Dihydroxyphenylacetaldehyde [periplasm] | several | - | phoE [ECW_m0355] or ompF [ECW_m1039] or ompN [ECW_m1509] or ompC [ECW_m2416] | -
3AMP transport via diffusion (extracellular to periplasm) | 3 AMP [extracellular space] <=> 3 AMP [periplasm] | several | - | phoE [ECW_m0355] or ompF [ECW_m1039] or ompN [ECW_m1509] or ompC [ECW_m2416] | -
Acetoacetate transport via diffusion (extracellular to periplasm) | Acetoacetate [extracellular space] <=> Acetoacetate [periplasm] | several | - | phoE [ECW_m0355] or ompF [ECW_m1039] or ompN [ECW_m1509] or ompC [ECW_m2416] | -
3CMP transport via diffusion (extracellular to periplasm) | 3 CMP [extracellular space] <=> 3 CMP [periplasm] | several | - | phoE [ECW_m0355] or ompF [ECW_m1039] or ompN [ECW_m1509] or ompC [ECW_m2416] | -
Acetaldehyde transport via diffusion (extracellular to periplasm) | Acetaldehyde [extracellular space] <=> Acetaldehyde [periplasm] | several | - | phoE [ECW_m0355] or ompF [ECW_m1039] or ompN [ECW_m1509] or ompC [ECW_m2416] | -
O-Acetyl-L-serine transport via diffusion (extracellular to periplasm) | O-Acetyl-L-serine [extracellular space] <=> O-Acetyl-L-serine [periplasm] | several | - | ompN [ECW_m1509] or ompC [ECW_m2416] or phoE [ECW_m0355] or ompF [ECW_m1039] | -
3GMP transport via diffusion (extracellular to periplasm) | Guanosine 3 phosphate [extracellular space] <=> Guanosine 3 phosphate [periplasm] | several | - | ompF [ECW_m1039] or ompN [ECW_m1509] or ompC [ECW_m2416] or phoE [ECW_m0355] | -
N-acetyl-D-galactosamine 1-phosphate transport via diffusion (extracellular to periplasm) | N-Acetyl-D-galactosamine 1-phosphate [extracellular space] <=> N-Acetyl-D-galactosamine 1-phosphate [periplasm] | several | - | phoE [ECW_m0355] or ompF [ECW_m1039] or ompN [ECW_m1509] or ompC [ECW_m2416] | -
N-acetyl-D-galactosamine transport via diffusion (extracellular to periplasm) | N-Acetyl-D-galactosamine [extracellular space] <=> N-Acetyl-D-galactosamine [periplasm] | several | - | phoE [ECW_m0355] or ompF [ECW_m1039] or ompN [ECW_m1509] or ompC [ECW_m2416] | -
Acetate transport via diffusion (extracellular to periplasm) | Acetate [extracellular space] <=> Acetate [periplasm] | several | - | phoE [ECW_m0355] or ompF [ECW_m1039] or ompN [ECW_m1509] or ompC [ECW_m2416] | -
Adenine transport via diffusion (extracellular to periplasm) | Adenine [extracellular space] <=> Adenine [periplasm] | several | - | phoE [ECW_m0355] or ompF [ECW_m1039] or ompN [ECW_m1509] or ompC [ECW_m2416] | -
Agmatine transport via diffusion (extracellular to periplasm) | Agmatine [extracellular space] <=> Agmatine [periplasm] | several | - | phoE [ECW_m0355] or ompF [ECW_m1039] or ompN [ECW_m1509] or ompC [ECW_m2416] | -
Allantoin transport via diffusion (extracellular to periplasm) | Allantoin [extracellular space] <=> Allantoin [periplasm] | several | - | phoE [ECW_m0355] or ompF [ECW_m1039] or ompN [ECW_m1509] or ompC [ECW_m2416] | -
Allose transport via diffusion (extracellular to periplasm) | D-Allose [extracellular space] <=> D-Allose [periplasm] | several | - | phoE [ECW_m0355] or ompF [ECW_m1039] or ompN [ECW_m1509] or ompC [ECW_m2416] | -
Alpha-ketoglutarate transport via diffusion (extracellular to periplasm) | 2-Oxoglutarate [extracellular space] <=> 2-Oxoglutarate [periplasm] | several | - | phoE [ECW_m0355] or ompF [ECW_m1039] or ompN [ECW_m1509] or ompC [ECW_m2416] | -
AMP transport via diffusion (extracellular to periplasm) | AMP [extracellular space] <=> AMP [periplasm] | several | - | ompC [ECW_m2416] or ompF [ECW_m1039] or ompN [ECW_m1509] or phoE [ECW_m0355] | -
3-hydroxypropionate transport via diffusion (extracellular to periplasm) | 3-Hydroxypropanoate [extracellular space] <=> 3-Hydroxypropanoate [periplasm] | several | - | ompN [ECW_m1509] or ompF [ECW_m1039] or ompC [ECW_m2416] or phoE [ECW_m0355] | -
GlcNAc-anhMurNAc transport via diffusion (extracellular to periplasm) | N-Acetyl-D-glucosamine(anhydrous)N-Acetylmuramic acid [extracellular space] <=> N-Acetyl-D-glucosamine(anhydrous)N-Acetylmuramic acid [periplasm] | several | - | phoE [ECW_m0355] or ompF [ECW_m1039] or ompN [ECW_m1509] or ompC [ECW_m2416] | -
D-alanyl-D-alanine (DalaDala) transport via diffusion (extracellular to periplasm) | D-Alanyl-D-alanine [extracellular space] <=> D-Alanyl-D-alanine [periplasm] | several | - | phoE [ECW_m0355] or ompF [ECW_m1039] or ompN [ECW_m1509] or ompC [ECW_m2416] | -
L-alanine transport via diffusion (extracellular to periplasm) | L-Alanine [extracellular space] <=> L-Alanine [periplasm] | several | - | phoE [ECW_m0355] or ompF [ECW_m1039] or ompN [ECW_m1509] or ompC [ECW_m2416] | -
L-arginine transport via diffusion (extracellular to periplasm) | L-Arginine [extracellular space] <=> L-Arginine [periplasm] | several | - | phoE [ECW_m0355] or ompF [ECW_m1039] or ompN [ECW_m1509] or ompC [ECW_m2416] | -
Arbutin transport via diffusion (extracellular to periplasm) | Arbutin [extracellular space] => Arbutin [periplasm] | several | - | ompC [ECW_m2416] or ompN [ECW_m1509] or phoE [ECW_m0355] or ompF [ECW_m1039] | -
L-arabinose transport via diffusion (extracellular to periplasm) | L-Arabinose [extracellular space] <=> L-Arabinose [periplasm] | several | - | phoE [ECW_m0355] or ompF [ECW_m1039] or ompN [ECW_m1509] or ompC [ECW_m2416] | -
L-ascorbate transport via diffusion (extracellular to periplasm) | L-Ascorbate [extracellular space] <=> L-Ascorbate [periplasm] | several | - | phoE [ECW_m0355] or ompF [ECW_m1039] or ompN [ECW_m1509] or ompC [ECW_m2416] | -
L-asparagine transport via diffusion (extracellular to periplasm) | L-Asparagine [extracellular space] <=> L-Asparagine [periplasm] | several | - | phoE [ECW_m0355] or ompF [ECW_m1039] or ompN [ECW_m1509] or ompC [ECW_m2416] | -
Arsenite transport via diffusion (extracellular to periplasm) | Arsenite [extracellular space] <=> Arsenite [periplasm] | several | - | phoE [ECW_m0355] or ompF [ECW_m1039] or ompN [ECW_m1509] or ompC [ECW_m2416] | -
CMP transport via diffusion (extracellular to periplasm) | CMP [extracellular space] <=> CMP [periplasm] | several | - | phoE [ECW_m0355] or ompF [ECW_m1039] or ompN [ECW_m1509] or ompC [ECW_m2416] | -
L-aspartate transport via diffusion (extracellular to periplasm) | L-Aspartate [extracellular space] <=> L-Aspartate [periplasm] | several | - | phoE [ECW_m0355] or ompF [ECW_m1039] or ompN [ECW_m1509] or ompC [ECW_m2416] | -
Calcium (Ca+2) transport via diffusion (extracellular to periplasm) | Calcium [extracellular space] <=> Calcium [periplasm] | several | 3.6.3.8 | phoE [ECW_m0355] or ompF [ECW_m1039] or ompN [ECW_m1509] or ompC [ECW_m2416] | -
Chloramphenicol transport via diffusion (extracellular to periplasm) | Chloramphenicol [extracellular space] <=> Chloramphenicol [periplasm] | several | - | ompN [ECW_m1509] or ompC [ECW_m2416] or ompF [ECW_m1039] or phoE [ECW_m0355] | -
Beta-alanine transport via diffusion (extracellular to periplasm) | Beta-Alanine [extracellular space] <=> Beta-Alanine [periplasm] | several | - | phoE [ECW_m0355] or ompF [ECW_m1039] or ompN [ECW_m1509] or ompC [ECW_m2416] | -
CO2 transport via diffusion (extracellular to periplasm) | CO2 [extracellular space] <=> CO2 [periplasm] | several | - | phoE [ECW_m0355] or ompF [ECW_m1039] or ompN [ECW_m1509] or ompC [ECW_m2416] | -
Cadmium (Cd+2) transport via diffusion (extracellular to periplasm) | Cadmium [extracellular space] <=> Cadmium [periplasm] | several | - | phoE [ECW_m0355] or ompF [ECW_m1039] or ompN [ECW_m1509] or ompC [ECW_m2416] | -
Biotin transport via diffusion (extracellular to periplasm) | Biotin [extracellular space] <=> Biotin [periplasm] | several | - | ompC [ECW_m2416] or ompN [ECW_m1509] or phoE [ECW_m0355] or ompF [ECW_m1039] | -
Butanesulfonate transport via diffusion (extracellular to periplasm) | Butanesulfonate [extracellular space] <=> Butanesulfonate [periplasm] | several | - | phoE [ECW_m0355] or ompF [ECW_m1039] or ompN [ECW_m1509] or ompC [ECW_m2416] | -
Butyrate transport via diffusion (extracellular to periplasm) | Butyrate (n-C4:0) [extracellular space] <=> Butyrate (n-C4:0) [periplasm] | several | - | phoE [ECW_m0355] or ompF [ECW_m1039] or ompN [ECW_m1509] or ompC [ECW_m2416] | -
Cobalt (Co+2) transport via diffusion (extracellular to periplasm) | Co2+ [extracellular space] <=> Co2+ [periplasm] | several | - | phoE [ECW_m0355] or ompF [ECW_m1039] or ompN [ECW_m1509] or ompC [ECW_m2416] | -
L-Cysteinylglycine transport via diffusion (extracellular to periplasm) | Cys Gly [extracellular space] <=> Cys Gly [periplasm] | several | - | phoE [ECW_m0355] or ompF [ECW_m1039] or ompN [ECW_m1509] or ompC [ECW_m2416] | -
Choline transport via diffusion (extracellular to periplasm) | Choline [extracellular space] <=> Choline [periplasm] | several | - | phoE [ECW_m0355] or ompF [ECW_m1039] or ompN [ECW_m1509] or ompC [ECW_m2416] | -
D-cysteine transport via diffusion (extracellular to periplasm) | D-Cysteine [extracellular space] <=> D-Cysteine [periplasm] | several | - | phoE [ECW_m0355] or ompF [ECW_m1039] or ompN [ECW_m1509] or ompC [ECW_m2416] | -
L-cysteine transport via diffusion (extracellular to periplasm) | L-Cysteine [extracellular space] <=> L-Cysteine [periplasm] | several | - | phoE [ECW_m0355] or ompF [ECW_m1039] or ompN [ECW_m1509] or ompC [ECW_m2416] | -
Chitobiose transport via diffusion (extracellular to periplasm) | N,N'-diacetylchitobiose [extracellular space] <=> N,N'-diacetylchitobiose [periplasm] | several | - | ompC [ECW_m2416] or ompF [ECW_m1039] or ompN [ECW_m1509] or phoE [ECW_m0355] | -
Citrate transport via diffusion (extracellular to periplasm) | Citrate [extracellular space] <=> Citrate [periplasm] | several | - | phoE [ECW_m0355] or ompF [ECW_m1039] or ompN [ECW_m1509] or ompC [ECW_m2416] | -
Cytidine transport via diffusion (extracellular to periplasm) | Cytidine [extracellular space] <=> Cytidine [periplasm] | several | - | phoE [ECW_m0355] or ompF [ECW_m1039] or ompN [ECW_m1509] or ompC [ECW_m2416] | -
D-lactate transport via diffusion (extracellular to periplasm) | D-Lactate [extracellular space] <=> D-Lactate [periplasm] | several | - | phoE [ECW_m0355] or ompF [ECW_m1039] or ompN [ECW_m1509] or ompC [ECW_m2416] | -
Chloride (Cl-1) transport via diffusion (extracellular to periplasm) | Chloride [extracellular space] <=> Chloride [periplasm] | several | - | phoE [ECW_m0355] or ompF [ECW_m1039] or ompN [ECW_m1509] or ompC [ECW_m2416] | -
Deoxyguanosine transport via diffusion (extracellular to periplasm) | Deoxyguanosine [extracellular space] <=> Deoxyguanosine [periplasm] | several | - | phoE [ECW_m0355] or ompF [ECW_m1039] or ompN [ECW_m1509] or ompC [ECW_m2416] | -
D-Alanine transport via diffusion (extracellular to periplasm) | D-Alanine [extracellular space] <=> D-Alanine [periplasm] | several | - | phoE [ECW_m0355] or ompF [ECW_m1039] or ompN [ECW_m1509] or ompC [ECW_m2416] | -
DAMP transport via diffusion (extracellular to periplasm) | DAMP [extracellular space] <=> DAMP [periplasm] | several | - | phoE [ECW_m0355] or ompF [ECW_m1039] or ompN [ECW_m1509] or ompC [ECW_m2416] | -
Dihydroxyacetone transport via diffusion (extracellular to periplasm) | Dihydroxyacetone [extracellular space] <=> Dihydroxyacetone [periplasm] | several | - | phoE [ECW_m0355] or ompF [ECW_m1039] or ompN [ECW_m1509] or ompC [ECW_m2416] | -
1,5-Diaminopentane transport via diffusion (extracellular to periplasm) | 1,5-Diaminopentane [extracellular space] <=> 1,5-Diaminopentane [periplasm] | several | - | phoE [ECW_m0355] or ompF [ECW_m1039] or ompN [ECW_m1509] or ompC [ECW_m2416] | -
Decanoate transport via diffusion (extracellular to periplasm) | Decanoate (n-C10:0) [extracellular space] <=> Decanoate (n-C10:0) [periplasm] | several | - | phoE [ECW_m0355] or ompF [ECW_m1039] or ompN [ECW_m1509] or ompC [ECW_m2416] | -
DCMP transport via diffusion (extracellular to periplasm) | DCMP [extracellular space] <=> DCMP [periplasm] | several | - | phoE [ECW_m0355] or ompF [ECW_m1039] or ompN [ECW_m1509] or ompC [ECW_m2416] | -
2-dehydro-3-deoxy-D-gluconate transport via diffusion (extracellular to periplasm) | 2-Dehydro-3-deoxy-D-gluconate [extracellular space] <=> 2-Dehydro-3-deoxy-D-gluconate [periplasm] | several | - | ompF [ECW_m1039] or ompN [ECW_m1509] or ompC [ECW_m2416] or phoE [ECW_m0355] | -
DIMP transport via diffusion (extracellular to periplasm) | DIMP C10H12N4O7P [extracellular space] <=> DIMP C10H12N4O7P [periplasm] | several | - | phoE [ECW_m0355] or ompF [ECW_m1039] or ompN [ECW_m1509] or ompC [ECW_m2416] | -
Deoxyinosine transport via diffusion (extracellular to periplasm) | Deoxyinosine [extracellular space] <=> Deoxyinosine [periplasm] | several | - | phoE [ECW_m0355] or ompF [ECW_m1039] or ompN [ECW_m1509] or ompC [ECW_m2416] | -
DGMP transport via diffusion (extracellular to periplasm) | DGMP [extracellular space] <=> DGMP [periplasm] | several | - | phoE [ECW_m0355] or ompF [ECW_m1039] or ompN [ECW_m1509] or ompC [ECW_m2416] | -
D-serine transport via diffusion (extracellular to periplasm) | D-Serine [extracellular space] <=> D-Serine [periplasm] | several | - | phoE [ECW_m0355] or ompF [ECW_m1039] or ompN [ECW_m1509] or ompC [ECW_m2416] | -
DTMP transport via diffusion (extracellular to periplasm) | DTMP [extracellular space] <=> DTMP [periplasm] | several | - | phoE [ECW_m0355] or ompF [ECW_m1039] or ompN [ECW_m1509] or ompC [ECW_m2416] | -
DUMP transport via diffusion (extracellular to periplasm) | DUMP [extracellular space] <=> DUMP [periplasm] | several | - | phoE [ECW_m0355] or ompF [ECW_m1039] or ompN [ECW_m1509] or ompC [ECW_m2416] | -
Dimethyl sulfoxide transport via diffusion (extracellular to periplasm) | Dimethyl sulfoxide [extracellular space] <=> Dimethyl sulfoxide [periplasm] | several | - | phoE [ECW_m0355] or ompF [ECW_m1039] or ompN [ECW_m1509] or ompC [ECW_m2416] | -
Dimethyl sulfide transport via diffusion (extracellular to periplasm) | Dimethyl sulfide [extracellular space] <=> Dimethyl sulfide [periplasm] | several | - | phoE [ECW_m0355] or ompF [ECW_m1039] or ompN [ECW_m1509] or ompC [ECW_m2416] | -
Dopamine transport via diffusion (extracellular to periplasm) | Dopamine [extracellular space] <=> Dopamine [periplasm] | several | - | phoE [ECW_m0355] or ompF [ECW_m1039] or ompN [ECW_m1509] or ompC [ECW_m2416] | -
Doxorubicin transport via diffusion (extracellular to periplasm) | Doxorubicin [extracellular space] <=> Doxorubicin [periplasm] | several | - | ompN [ECW_m1509] or ompC [ECW_m2416] or ompF [ECW_m1039] or phoE [ECW_m0355] | -
D-carnitine transport via diffusion (extracellular to periplasm) | D-Carnitine [extracellular space] <=> D-Carnitine [periplasm] | several | - | ompN [ECW_m1509] or ompC [ECW_m2416] or ompF [ECW_m1039] or phoE [ECW_m0355] | -
Ethanol transport via diffusion (extracellular to periplasm) | Ethanol [extracellular space] <=> Ethanol [periplasm] | several | - | phoE [ECW_m0355] or ompF [ECW_m1039] or ompN [ECW_m1509] or ompC [ECW_m2416] | -
Fructose 6-phosphate transport via diffusion (extracellular to periplasm) | D-Fructose 6-phosphate [extracellular space] <=> D-Fructose 6-phosphate [periplasm] | several | - | phoE [ECW_m0355] or ompF [ECW_m1039] or ompN [ECW_m1509] or ompC [ECW_m2416] | -
L-carnitine transport via diffusion (extracellular to periplasm) | L-Carnitine [extracellular space] <=> L-Carnitine [periplasm] | several | - | phoE [ECW_m0355] or ompF [ECW_m1039] or ompN [ECW_m1509] or ompC [ECW_m2416] | -
Cytosine transport via diffusion (extracellular to periplasm) | Cytosine [extracellular space] <=> Cytosine [periplasm] | several | - | phoE [ECW_m0355] or ompF [ECW_m1039] or ompN [ECW_m1509] or ompC [ECW_m2416] | -
Ethanolamine transport via diffusion (extracellular) | Ethanolamine [extracellular space] <=> Ethanolamine [periplasm] | several | - | phoE [ECW_m0355] or ompF [ECW_m1039] or ompN [ECW_m1509] or ompC [ECW_m2416] | -
Formaldehyde transport via diffusion (extracellular to periplasm) | Formaldehyde [extracellular space] <=> Formaldehyde [periplasm] | several | - | phoE [ECW_m0355] or ompF [ECW_m1039] or ompN [ECW_m1509] or ompC [ECW_m2416] | -
Ethanesulfonate transport via diffusion (extracellular to periplasm) | Ethanesulfonate [extracellular space] <=> Ethanesulfonate [periplasm] | several | - | phoE [ECW_m0355] or ompF [ECW_m1039] or ompN [ECW_m1509] or ompC [ECW_m2416] | -
Iron (III) transport via diffusion (extracellular to periplasm) | Iron (Fe3+) [extracellular space] <=> Iron (Fe3+) [periplasm] | several | - | phoE [ECW_m0355] or ompF [ECW_m1039] or ompN [ECW_m1509] or ompC [ECW_m2416] | -
Iron (II) transport via diffusion (extracellular to periplasm) | Fe2+ [extracellular space] <=> Fe2+ [periplasm] | several | - | phoE [ECW_m0355] or ompF [ECW_m1039] or ompN [ECW_m1509] or ompC [ECW_m2416] | -
Copper (Cu+2) transport via diffusion (extracellular to periplasm) | Copper [extracellular space] <=> Copper [periplasm] | several | - | ompC [ECW_m2416] or phoE [ECW_m0355] or ompF [ECW_m1039] or ompN [ECW_m1509] | -
Fumarate transport via diffusion (extracellular to periplasm) | Fumarate [extracellular space] <=> Fumarate [periplasm] | several | - | phoE [ECW_m0355] or ompF [ECW_m1039] or ompN [ECW_m1509] or ompC [ECW_m2416] | -
Fusidic acid transport via diffusion (extracellular to periplasm) | Fusidic acid [extracellular space] <=> Fusidic acid [periplasm] | several | - | ompN [ECW_m1509] or ompC [ECW_m2416] or ompF [ECW_m1039] or phoE [ECW_m0355] | -
D-glucose 1-phosphate transport via diffusion | D-Glucose 1-phosphate [extracellular space] <=> D-Glucose 1-phosphate [periplasm] | several | - | phoE [ECW_m0355] or ompF [ECW_m1039] or ompN [ECW_m1509] or ompC [ECW_m2416] | -
Copper (Cu+1) transport via diffusion (extracellular to periplasm) | Cu+ [extracellular space] <=> Cu+ [periplasm] | several | - | phoE [ECW_m0355] or ompF [ECW_m1039] or ompN [ECW_m1509] or ompC [ECW_m2416] | -
Formate transport via diffusion (extracellular to periplasm) | Formate [extracellular space] <=> Formate [periplasm] | several | - | phoE [ECW_m0355] or ompF [ECW_m1039] or ompN [ECW_m1509] or ompC [ECW_m2416] | -
Glycero-3-phosphocholine transport via diffusion (extracellular to periplasm) | Sn-Glycero-3-phosphocholine [extracellular space] <=> Sn-Glycero-3-phosphocholine [periplasm] | several | - | phoE [ECW_m0355] or ompF [ECW_m1039] or ompN [ECW_m1509] or ompC [ECW_m2416] | -
Cyanide transport via diffusion (extracellular to periplasm) | Hydrogen cyanide [extracellular space] <=> Hydrogen cyanide [periplasm] | several | - | phoE [ECW_m0355] or ompF [ECW_m1039] or ompN [ECW_m1509] or ompC [ECW_m2416] | -
Glycero-3-phosphoethanolamine transport via diffusion (extracellular to periplasm) | Sn-Glycero-3-phosphoethanolamine [extracellular space] <=> Sn-Glycero-3-phosphoethanolamine [periplasm] | several | - | ompF [ECW_m1039] or ompN [ECW_m1509] or ompC [ECW_m2416] or phoE [ECW_m0355] | -
Glycerophoglycerol transport via diffusion (extracellular to periplasm) | Glycerophosphoglycerol [extracellular space] <=> Glycerophosphoglycerol [periplasm] | several | - | phoE [ECW_m0355] or ompF [ECW_m1039] or ompN [ECW_m1509] or ompC [ECW_m2416] | -
Fructoselysine transporter via diffusion (extracellular) | Fructoselysine [extracellular space] <=> Fructoselysine [periplasm] | several | - | phoE [ECW_m0355] or ompF [ECW_m1039] or ompN [ECW_m1509] or ompC [ECW_m2416] | -
D-fructuronate transport via diffusion (extracellular) | D-Fructuronate [extracellular space] <=> D-Fructuronate [periplasm] | several | - | phoE [ECW_m0355] or ompF [ECW_m1039] or ompN [ECW_m1509] or ompC [ECW_m2416] | -
Glycero-3-phospho-1-inositol transport via diffusion (extracellular to periplasm) | Sn-Glycero-3-phospho-1-inositol [extracellular space] <=> Sn-Glycero-3-phospho-1-inositol [periplasm] | several | - | phoE [ECW_m0355] or ompF [ECW_m1039] or ompN [ECW_m1509] or ompC [ECW_m2416] | -
Glycerophosphserine transport via diffusion (extracellular to periplasm) | Glycerophosphoserine [extracellular space] <=> Glycerophosphoserine [periplasm] | several | - | phoE [ECW_m0355] or ompF [ECW_m1039] or ompN [ECW_m1509] or ompC [ECW_m2416] | -
D-fructose transport via diffusion (extracellular to periplasm) | D-Fructose [extracellular space] <=> D-Fructose [periplasm] | several | - | phoE [ECW_m0355] or ompF [ECW_m1039] or ompN [ECW_m1509] or ompC [ECW_m2416] | -
Cyanate transport via diffusion (extracellular to periplasm) | Cyanate [extracellular space] <=> Cyanate [periplasm] | several | - | phoE [ECW_m0355] or ompF [ECW_m1039] or ompN [ECW_m1509] or ompC [ECW_m2416] | -
L-fucose transport via diffusion (extracellular to periplasm) | L-Fucose [extracellular space] <=> L-Fucose [periplasm] | several | - | phoE [ECW_m0355] or ompF [ECW_m1039] or ompN [ECW_m1509] or ompC [ECW_m2416] | -
Galactitol transport via diffusion (extracellular to periplasm) | Galactitol [extracellular space] <=> Galactitol [periplasm] | several | - | phoE [ECW_m0355] or ompF [ECW_m1039] or ompN [ECW_m1509] or ompC [ECW_m2416] | -
Glucose 6-phosphate transport via diffusion (extracellular to periplasm) | D-Glucose 6-phosphate [extracellular space] <=> D-Glucose 6-phosphate [periplasm] | several | - | phoE [ECW_m0355] or ompF [ECW_m1039] or ompN [ECW_m1509] or ompC [ECW_m2416] | -
D-galacturonate transport via diffusion (extracellular to periplasm) | D-Galacturonate [extracellular space] <=> D-Galacturonate [periplasm] | several | - | phoE [ECW_m0355] or ompF [ECW_m1039] or ompN [ECW_m1509] or ompC [ECW_m2416] | -
D-galactose transport via diffusion (extracellular to periplasm) | D-Galactose [extracellular space] <=> D-Galactose [periplasm] | several | - | phoE [ECW_m0355] or ompF [ECW_m1039] or ompN [ECW_m1509] or ompC [ECW_m2416] | -
D-glucosamine 6-phosphate transport via diffusion (extracellular to periplasm) | D-Glucosamine 6-phosphate [extracellular space] <=> D-Glucosamine 6-phosphate [periplasm] | several | - | phoE [ECW_m0355] or ompF [ECW_m1039] or ompN [ECW_m1509] or ompC [ECW_m2416] | -
D-glucosamine transport via diffusion (extracellular to periplasm) | D-Glucosamine [extracellular space] <=> D-Glucosamine [periplasm] | several | - | phoE [ECW_m0355] or ompF [ECW_m1039] or ompN [ECW_m1509] or ompC [ECW_m2416] | -
D-galactose 1-phosphate transport via diffusion (extracellular to periplasm) | Alpha-D-Galactose 1-phosphate [extracellular space] <=> Alpha-D-Galactose 1-phosphate [periplasm] | several | - | phoE [ECW_m0355] or ompF [ECW_m1039] or ompN [ECW_m1509] or ompC [ECW_m2416] | -
Beta D-galactose transport via diffusion (extracellular to periplasm) | Beta D-Galactose [extracellular space] <=> Beta D-Galactose [periplasm] | several | - | phoE [ECW_m0355] or ompF [ECW_m1039] or ompN [ECW_m1509] or ompC [ECW_m2416] | -
L-galactonate transport via diffusion (extracellular to periplasm) | L-Galactonate [extracellular space] <=> L-Galactonate [periplasm] | several | - | ompC [ECW_m2416] or ompN [ECW_m1509] or ompF [ECW_m1039] or phoE [ECW_m0355] | -
D-galactonate transport via diffusion (extracellular to periplasm) | D-Galactonate [extracellular space] <=> D-Galactonate [periplasm] | several | - | phoE [ECW_m0355] or ompF [ECW_m1039] or ompN [ECW_m1509] or ompC [ECW_m2416] | -
D-galactarte transport via diffusion (extracellular to periplasm) | D-Galactarate [extracellular space] <=> D-Galactarate [periplasm] | several | - | phoE [ECW_m0355] or ompF [ECW_m1039] or ompN [ECW_m1509] or ompC [ECW_m2416] | -
Gamma-butyrobetaine transport via diffusion (extracellular to periplasm) | Gamma-butyrobetaine [extracellular space] <=> Gamma-butyrobetaine [periplasm] | several | - | phoE [ECW_m0355] or ompF [ECW_m1039] or ompN [ECW_m1509] or ompC [ECW_m2416] | -
GDP transport via diffusion (extracellular to periplasm) | GDP [extracellular space] <=> GDP [periplasm] | several | - | ompN [ECW_m1509] or ompC [ECW_m2416] or ompF [ECW_m1039] or phoE [ECW_m0355] | -
Guanosine transport via diffusion (extracellular to periplasm) | Guanosine [extracellular space] <=> Guanosine [periplasm] | several | - | phoE [ECW_m0355] or ompF [ECW_m1039] or ompN [ECW_m1509] or ompC [ECW_m2416] | -
Glutathione (ox) transport via diffusion (extracellular to periplasm) | Oxidized glutathione [extracellular space] <=> Oxidized glutathione [periplasm] | several | - | phoE [ECW_m0355] or ompF [ECW_m1039] or ompN [ECW_m1509] or ompC [ECW_m2416] | -
D-gluconate transport via diffusion (extracellular to periplasm) | D-Gluconate [extracellular space] <=> D-Gluconate [periplasm] | several | - | phoE [ECW_m0355] or ompF [ECW_m1039] or ompN [ECW_m1509] or ompC [ECW_m2416] | -
D-glucarate transport via diffusion (extracellular to periplasm) | D-Glucarate [extracellular space] <=> D-Glucarate [periplasm] | several | - | phoE [ECW_m0355] or ompF [ECW_m1039] or ompN [ECW_m1509] or ompC [ECW_m2416] | -
Glutathione transport via diffusion (extracellular to periplasm) | Reduced glutathione [extracellular space] <=> Reduced glutathione [periplasm] | several | - | phoE [ECW_m0355] or ompF [ECW_m1039] or ompN [ECW_m1509] or ompC [ECW_m2416] | -
D-glucuronate 1-phosphate transport via diffusion (extracellular to periplasm) | D-Glucuronate 1-phosphate [extracellular space] <=> D-Glucuronate 1-phosphate [periplasm] | several | - | phoE [ECW_m0355] or ompF [ECW_m1039] or ompN [ECW_m1509] or ompC [ECW_m2416] | -
D-glucuronat transport via diffusion (extracellular to periplasm) | D-Glucuronate [extracellular space] <=> D-Glucuronate [periplasm] | several | - | phoE [ECW_m0355] or ompF [ECW_m1039] or ompN [ECW_m1509] or ompC [ECW_m2416] | -
GTP transport via diffusion (extracellular to periplasm) | GTP [extracellular space] <=> GTP [periplasm] | several | - | phoE [ECW_m0355] or ompF [ECW_m1039] or ompN [ECW_m1509] or ompC [ECW_m2416] | -
Glucose transport via diffusion (extracellular to periplasm) | D-Glucose [extracellular space] <=> D-Glucose [periplasm] | several | - | phoE [ECW_m0355] or ompF [ECW_m1039] or ompN [ECW_m1509] or ompC [ECW_m2416] | -
L-glutamine transport via diffusion (extracellular to periplasm) | L-Glutamine [extracellular space] <=> L-Glutamine [periplasm] | several | - | phoE [ECW_m0355] or ompF [ECW_m1039] or ompN [ECW_m1509] or ompC [ECW_m2416] | -
L-glutamate transport via diffusion (extracellular to periplasm) | L-Glutamate [extracellular space] <=> L-Glutamate [periplasm] | several | - | phoE [ECW_m0355] or ompF [ECW_m1039] or ompN [ECW_m1509] or ompC [ECW_m2416] | -
Hydrogen peroxide transport via diffusion (external) | Hydrogen peroxide [extracellular space] <=> Hydrogen peroxide [periplasm] | several | - | phoE [ECW_m0355] or ompF [ECW_m1039] or ompN [ECW_m1509] or ompC [ECW_m2416] | -
H2O transport via diffusion (extracellular to periplasm) | H2O [extracellular space] <=> H2O [periplasm] | several | - | ompA [ECW_m1067] or ompL [ECW_m4179] or ompC [ECW_m2416] or phoE [ECW_m0355] or ompG [ECW_m1415] or ompN [ECW_m1509] or ompF [ECW_m1039] (can also be spontaneous) | -
H2s transport via diffusion (extracellular to periplasm) | Hydrogen sulfide [extracellular space] <=> Hydrogen sulfide [periplasm] | several | - | phoE [ECW_m0355] or ompF [ECW_m1039] or ompN [ECW_m1509] or ompC [ECW_m2416] | -
Glyceraldehyde transport via diffusion (extracellular to periplasm) | D-Glyceraldehyde [extracellular space] <=> D-Glyceraldehyde [periplasm] | several | - | phoE [ECW_m0355] or ompF [ECW_m1039] or ompN [ECW_m1509] or ompC [ECW_m2416] | -